EC 1.7.1.4: nitrite reductase [NAD(P)H]

Other names: assimilatory nitrite reductase; NAD(P)H:nitrite oxidoreductase; NADH-nitrite oxidoreductase; NADPH-nitrite reductase; nitrite reductase (reduced nicotinamide adenine dinucleotide (phosphate))
Class: Oxidoreductases (EC 1.-.-.-) > Acting on other nitrogenous compounds as donors (EC 1.7.-.-) > With NAD(+) or NADP(+) as acceptor (EC 1.7.1.-)
Reaction catalysed:
- NH4(+) + 3 NAD(+) + 2 H2O = nitrite + 3 NADH + 5 H(+)
- NH4(+) + 3 NADP(+) + 2 H2O = nitrite + 3 NADPH + 5 H(+)
Rhea reactions: NH4(+) + 3 NAD(+) + 2 H2O = nitrite + 3 NADH + 5 H(+) (RHEA:24628); NH4(+) + 3 NADP(+) + 2 H2O = nitrite + 3 NADPH + 5 H(+) (RHEA:24632)
Comments:
- The enzymes from the fungi Neurospora crassa, Emericella nidulans and Candida nitratophila can use either NADPH or NADH as electron donor. cf. EC 1.7.1.15.
- Formerly EC 1.6.6.4.
Cofactors recorded on its proteins: [2Fe-2S] cluster (6), siroheme (5), FAD (5), [4Fe-4S] cluster (4)
Pathways recorded on its proteins:
- Nitrogen metabolism; nitrate reduction (assimilation) (5)

Swiss-Prot proteins (6 in 5 organisms):
- Aspergillus nidulans (strain FGSC A4 / ATCC 38163 / CBS 112.46 / NRRL 194 / M139) (Emericella nidulans): niiA (P22944)
- Bacillus subtilis (strain 168): nasD (P42435), nasE (P42436)
- Klebsiella oxytoca: nasB (Q06458)
- Leptosphaeria maculans (Blackleg fungus) (Phoma lingam): NIIA (P43504)
- Neurospora crassa (strain ATCC 24698 / 74-OR23-1A / CBS 708.71 / DSM 1257 / FGSC 987): nit-6 (P38681)
